Regulon: CalR regulon
Species: Shewanella amazonensis SB2B
Database: RegPrecise 3
Biological process: Utilization of aromatic compounds
Regulator family: TetR
Regulator locus tag: Sama_2856
Regulog: CalR - Shewanellaceae
Regulator type: Transcription factor
Regulation mode: repressor
Size: 2 genes in 1 operons
Method: comparative genomics reconstruction; positions are relative to the first gene's start codon

Regulated operons:
- calB-calR. Site: GACCGACTAATCAGTCGGTT at -43 (score 7.1). Genes: calB (Sama_2855): Probable coniferyl aldehyde dehydrogenase (EC 1.2.1.68); calR (Sama_2856): Transcriptional regulator, TetR family.
